Phosphatidylcholine Biosynthesis PC(11D5/9M5) (SMP0030258, PW031140)

Organism: Homo sapiens
Category: Metabolite Pathway / Metabolic

Description
Phosphatidylcholines (PC) are a class of phospholipids that incorporate a phosphocholine headgroup into a diacylglycerol backbone. They are the most abundant phospholipid in eukaryotic cell membranes and has both structural and signalling roles. In eukaryotes, there exist two phosphatidylcholine biosynthesis pathways: the Kennedy pathway and the methylation pathway. The Kennedy pathway begins with the direct phosphorylation of free choline into phosphocholine followed by conversion into CDP-choline and subsequently phosphatidylcholine. It is the major synthesis route in animals. The methylation pathway involves the 3 successive methylations of phosphatidylethanolamine to form phosphatidylcholine. The first reaction of the Kennedy pathway involves the cytosol-localized enzyme choline/ethanolamine kinase catalyzing the conversion of choline into phosphocholine. Second, choline-phosphate cytidylyltransferase, localized to the endoplasmic reticulum membrane, catalyzes the conversion of phosphocholine to CDP-choline. Last, choline/ethanolaminephosphotransferase catalyzes phosphatidylcholine biosynthesis from CDP-choline. It requires either magnesium or manganese ions as cofactors. A parallel Kennedy pathway forms phosphatidylethanolamine from ethanolamine - the only difference being a different enzyme, ethanolamine-phosphate cytidylyltransferase, catalyzing the second step. Phosphatidylethanolamine is also synthesized from phosphatidylserine in the mitochondrial membrane by phosphatidylserine decarboxylase. Phosphatidylethanolamine funnels into the methylation pathway in which phosphatidylethanolamine N-methyltransferase (PEMT) then catalyzes three sequential N-methylation steps to convert phosphatidylethanolamine to phosphatidylcholine. PEMT uses S-adenosyl-L-methionine as a methyl donor.

Proteins
Phosphatidylethanolamine N-methyltransferase (PEMT, Q9UBM1); Phosphatidylserine decarboxylase proenzyme (PISD, Q9UG56); Ethanolamine-phosphate cytidylyltransferase (PCYT2, Q99447); Choline/ethanolaminephosphotransferase 1 (CEPT1, Q9Y6K0); Choline kinase alpha (CHKA, P35790); Choline-phosphate cytidylyltransferase A (PCYT1A, P49585)

Metabolites
Adenosine diphosphate; Adenosine triphosphate; CDP-Choline; CDP-Ethanolamine; Carbon dioxide; Choline; Cytidine monophosphate; Cytidine triphosphate; DG(11D5/9M5/0:0); Ethanolamine; Hydrogen Ion; O-Phosphoethanolamine; PC(11D5/9M5); PE(11D5/9M5); PE-NMe(11D5/9M5); PE-NMe2(11D5/9M5); PS(11D5/9M5); Phosphorylcholine; Pyrophosphate; S-Adenosylhomocysteine; S-Adenosylmethionine

Steps
1. PS(11D5/9M5) => PE(11D5/9M5) + Carbon dioxide; catalyst: Phosphatidylserine decarboxylase proenzyme (PISD)
2. PE(11D5/9M5) + S-Adenosylmethionine => PE-NMe(11D5/9M5) + S-Adenosylhomocysteine; catalyst: Phosphatidylethanolamine N-methyltransferase (PEMT)
3. PE-NMe(11D5/9M5) + S-Adenosylmethionine => S-Adenosylhomocysteine + PE-NMe2(11D5/9M5); catalyst: Phosphatidylethanolamine N-methyltransferase (PEMT); EC 2.1.1.71
4. PE-NMe2(11D5/9M5) + S-Adenosylmethionine => S-Adenosylhomocysteine + PC(11D5/9M5); catalyst: Phosphatidylethanolamine N-methyltransferase (PEMT); EC 2.1.1.71
5. Ethanolamine + Adenosine triphosphate => Adenosine diphosphate + Hydrogen Ion + O-Phosphoethanolamine; catalyst: Choline kinase alpha (CHKA); EC 2.7.1.82
6. Cytidine triphosphate + O-Phosphoethanolamine => CDP-Ethanolamine + Pyrophosphate; catalyst: Ethanolamine-phosphate cytidylyltransferase (PCYT2); EC 2.7.7.14
7. CDP-Ethanolamine + DG(11D5/9M5/0:0) => Cytidine monophosphate + PE(11D5/9M5); catalyst: Choline/ethanolaminephosphotransferase 1 (CEPT1)
8. Choline + Adenosine triphosphate => Adenosine diphosphate + Phosphorylcholine; catalyst: Choline kinase alpha (CHKA)
9. Cytidine triphosphate + Phosphorylcholine => CDP-Choline + Pyrophosphate; catalyst: Choline-phosphate cytidylyltransferase A (PCYT1A); EC 2.7.7.15
10. DG(11D5/9M5/0:0) + CDP-Choline => Cytidine monophosphate + Hydrogen Ion + PC(11D5/9M5); catalyst: Choline/ethanolaminephosphotransferase 1 (CEPT1)

References
PMID 19915674, PMID 22791820, PMID 10893425, PMID 24387990, PMID 24387991, PMID 7918629, PMID 9083101, PMID 14702039